Reaction: H+ + NADPH + N2-Acetyl-L-aminoadipyl-delta-phosphate <-> Phosphate + NADP+ + N2-Acetyl-L-aminoadipate semialdehyde (SABIO-RK)
Pathways: Lysine degradation
KEGG Reaction: R06843